Transferred to 4.2.3.11
EC 4.6.1.9
Class: Lyases > Phosphorus-oxygen lyases > Phosphorus-oxygen lyases (only sub-subclass identified to date)

Comment
  Transferred entry: sabinene-hydrate synthase. Now EC 4.2.3.11, sabinene-hydrate synthase

History
  EC 4.6.1.9 created 1992, deleted 2000
